# Epoxide hydratase 2 (Bifunctional epoxide hydrolase 2, EPHX2, UniProt P34913)

Organism: Homo sapiens
Cofactors: Magnesium
EC: 3.3.2.10; 3.1.3.76
Copies in the complex: 2

## Function
Bifunctional enzyme. The C-terminal domain has epoxide hydrolase activity and acts on epoxides (alkene oxides, oxiranes) and arene oxides. Plays a role in xenobiotic metabolism by degrading potentially toxic epoxides. Also determines steady-state levels of physiological mediators. The N-terminal domain has lipid phosphatase activity, with the highest activity towards threo-9,10-phosphonooxy-hydroxy-octadecanoic acid, followed by erythro-9,10-phosphonooxy-hydroxy-octadecanoic acid, 12-phosphonooxy-octadec-9Z-enoic acid, 12-phosphonooxy-octadec-9E-enoic acid, and p-nitrophenyl phospate.

## Reactions catalysed
14,15-Epoxy-5,8,11-eicosatrienoic acid + Water => 14,15-DiHETrE
8,9-Epoxyeicosatrienoic acid + Water => 8,9-DiHETrE
5,6-Epoxy-8,11,14-eicosatrienoic acid + Water => 5,6-DHET
11,12-Epoxyeicosatrienoic acid + Water => 11,12-DiHETrE